A compound

Properties
Formula: C6H10N2O3
Exact mass: 158.0691
Mol weight: 158.16

Reactions
ATP + 4-Methylene-L-glutamate + Ammonia <=> AMP + Diphosphate + this compound (R02711, EC 6.3.1.7)
this compound + H2O <=> 4-Methylene-L-glutamate + Ammonia (R02712, EC 3.5.1.67)

Pathways
C5-Branched dibasic acid metabolism (map00660)

This compound is 4-Methylene-L-glutamine.
KEGG compound C01109

Cross-references
PubChem: 4341
ChEBI: 16747
J-GLOBAL: J227.459K
